TM4SF4 (Homo sapiens): relations recorded in Comparative Toxicogenomics Database
This database curates links between chemicals and genes. Its gene-to-gene pairs are inferred by rule, often only because both genes are linked to the same chemical, so the cited papers may not show a direct effect.

TM4SF4 has its expression controlled by BMP4 [PMID 34480604]; EGF [PMID 34480604]; FGF1 [PMID 34480604]; FGF2 [PMID 34480604]; FGF9 [PMID 34480604]; HGF [PMID 34480604]; INHBA [PMID 34480604]; WNT3A [PMID 34480604].
TM4SF4 is affected by 17beta-estradiol [PMID 20106945, 29458080]; Arsenic Trioxide [PMID 20458559, 21461292]; CGP 52608 [PMID 28238834]; CHIR 99021 [PMID 34480604]; L-ascorbic acid [PMID 34480604]; L-ascorbic acid 2-phosphate [PMID 34480604]; N(alpha)-methyl-L-tryptophan [PMID 31054353]; XAV939 [PMID 34480604]; aflatoxin B1 [PMID 20106945, 22100608, 27153756]; aflatoxin M1 [PMID 30928695]; aristolochic acid A [PMID 33212167]; arotinoid acid [PMID 34480604]; benzo[a]pyrene [PMID 22178795, 27901495]; cisplatin [PMID 27392435]; copper(II) sulfate [PMID 19549813]; cortisol [PMID 34480604]; cyclosporin A [PMID 20106945]; hydrogen peroxide [PMID 20044591]; methyl methanesulfonate [PMID 23649840]; paracetamol [PMID 21420995, 29067470, 33387578]; perfluorononanoic acid [PMID 32588087]; sodium arsenite [PMID 29301061]; tunicamycin [PMID 22378314]; urethane [PMID 28818685]; valproic acid [PMID 29154799].
TM4SF4 is affected by zoledronic acid [PMID 24714768].
TM4SF4 is in a complex with RORA.